Reaction: H(+) [side 1] + ADP [side 1] + D-valine [side 1] + phosphate [side 1] = ATP [side 1] + D-valine [side 2] + H2O [side 1]
Mass and charge balanced. Transport between compartments.
Compounds:
- H(+) (MNXM1; mnx:PROTON), H, charge 1, SMILES [H+]
- ADP (MNXM40333; chebi:456216), C10H12N5O10P2, charge -3, SMILES NC1=NC=NC2=C1N=CN2[C@@H]1O[C@H](COP(=O)([O-])OP(=O)([O-])[O-])[C@@H](O)[C@H]1O
- D-valine (MNXM8512; chebi:74338), C5H11NO2, charge 0, SMILES CC(C)[C@@H]([NH3+])C(=O)[O-]
- phosphate (MNXM9; chebi:43474), HO4P, charge -2, SMILES [H]OP(=O)([O-])[O-]
- ATP (MNXM3; chebi:30616), C10H12N5O13P3, charge -4, SMILES NC1=NC=NC2=C1N=CN2[C@@H]1O[C@H](COP(=O)([O-])OP(=O)([O-])OP(=O)([O-])[O-])[C@@H](O)[C@H]1O
- H2O (WATER; mnx:WATER), H2O, charge 0, SMILES [H]O[H]

The same reaction in each source database:
- ModelSEED: H2O [inside] + ATP [inside] + D-Valine [outside] = ADP [inside] + Phosphate [inside] + H+ [inside] + D-Valine [inside]

Names: nonpolar-amino-acid-transporting ATPase; 3.6.3.22-RXN.ce.metaexp.CPD-3642_CPD-3642; ATP phosphohydrolase (nonpolar-amino-acid-transporting)
EC numbers: 3.6.3.22 (Transferred entry: 7.4.2.2)
Source identifiers: ModelSEED rxn18581
MetaNetX MNXR174896
